fumarate reductase (cytochrome)
Rhea reaction RHEA:77903

Enzyme classification: EC 1.3.2.4, fumarate reductase (cytochrome)
Equation: 2 Fe(III)-[cytochrome c] + succinate = fumarate + 2 Fe(II)-[cytochrome c] + 2 H(+)
Left side:
- 2 x Fe(III)-[cytochrome c]: GENERIC:14399; reactive part Fe(3+) (CHEBI:29034)
- succinate [succinate(2−)]: CHEBI:30031; formula C4H4O4, charge -2; SMILES O=C([O-])CCC(=O)[O-]
Right side:
- fumarate [fumarate(2−)]: CHEBI:29806; formula C4H2O4, charge -2; SMILES O=C([O-])/C=C/C(=O)[O-]
- 2 x Fe(II)-[cytochrome c]: GENERIC:10350; reactive part Fe(2+) (CHEBI:29033)
- 2 x H(+) [hydron]: CHEBI:15378; formula H, charge 1; SMILES [H+]
Reaction SMILES (left to right): [Fe+3].[Fe+3].O=C([O-])CCC(=O)[O-]>>O=C([O-])/C=C/C(=O)[O-].[Fe+2].[Fe+2].[H+].[H+]
Status: approved, chemically balanced.
Cross-references: MetaCyc RXN-23709; KEGG R13137

Enzymes curated in Swiss-Prot (3 proteins, 3 organisms):
- Shewanella oneidensis (strain ATCC 700550 / JCM 31522 / CIP 106686 / LMG 19005 / NCIMB 14063 / MR-1): fccA, Fumarate reductase (cytochrome) (P83223; experimental; PMID:22458729, PMID:12196158, PMID:12899636)
- Shewanella frigidimarina: fccA, Fumarate reductase (cytochrome) (P0C278; curator inference; PMID:10978153)
- Shewanella frigidimarina (strain NCIMB 400): fccA, Fumarate reductase (cytochrome) (Q07WU7; physiological direction right-to-left; curator inference; PMID:9579067, PMID:8093012)

Literature: PMID:11004445, PMID:7742319, PMID:12196158, PMID:10978153
